lama2 (ZFIN:ZDB-GENE-060119-1)
GO-CAM causal activity model. Organism: Danio rerio.

Annotated activities:
- lama2 acts causally upstream of or within muscle attachment [PMID 22859503]
- lama2 acts causally upstream of or within myelination in peripheral nervous system [PMID 25695270]
- lama2 acts causally upstream of or within muscle organ development [PMID 16321372]
- lama2 acts causally upstream of or within skeletal muscle organ development [PMID 28241031]